Estradiol
Alligator mississippiensis, Comparative Toxicogenomics Database, MeSH D004958

Estradiol binds to protein:
- ESR1 (PMID 19022364)

Interactions in context:
- 2,2-(2-chlorophenyl-4'-chlorophenyl)-1,1-dichloroethene inhibits the reaction [Estradiol binds to ESR1 protein] (PMID 9118873)
- alachlor inhibits the reaction [Estradiol binds to ESR1 protein] (PMID 9118873)
- aroclor 1242 inhibits the reaction [Estradiol binds to ESR1 protein] (PMID 9118873)
- Atrazine inhibits the reaction [Estradiol binds to ESR1 protein] (PMID 9118873)
- Chlordecone inhibits the reaction [Estradiol binds to ESR1 protein] (PMID 9118873)
- cyanazine inhibits the reaction [Estradiol binds to ESR1 protein] (PMID 9118873)
- DDOH inhibits the reaction [Estradiol binds to ESR1 protein] (PMID 9118873)
- DDT inhibits the reaction [Estradiol binds to ESR1 protein] (PMID 9118873)
- Dichlorodiphenyl Dichloroethylene inhibits the reaction [Estradiol binds to ESR1 protein] (PMID 9118873)
- Dicofol inhibits the reaction [Estradiol binds to ESR1 protein] (PMID 9118873)
- [Dieldrin co-treated with Chlordan] inhibits the reaction [Estradiol binds to ESR1 protein] (PMID 9168004)
- Dihydrotestosterone inhibits the reaction [Estradiol binds to ESR1 protein] (PMID 19022364)
- Endosulfan inhibits the reaction [Estradiol binds to ESR1 protein] (PMID 9118873)
- Ethinyl Estradiol inhibits the reaction [Estradiol binds to ESR1 protein] (PMID 19022364)
- Heptachlor Epoxide inhibits the reaction [Estradiol binds to ESR1 protein] (PMID 12505301)
- Heptachlor inhibits the reaction [Estradiol binds to ESR1 protein] (PMID 12505301)
- Mitotane inhibits the reaction [Estradiol binds to ESR1 protein] (PMID 9118873)
- nonachlor inhibits the reaction [Estradiol binds to ESR1 protein] (PMID 9118873)
- [o,p'-DDT co-treated with Dichlorodiphenyl Dichloroethylene] inhibits the reaction [Estradiol binds to ESR1 protein] (PMID 9118873)
- [o,p'-DDT co-treated with Dicofol] inhibits the reaction [Estradiol binds to ESR1 protein] (PMID 9118873)
- o,p'-DDT inhibits the reaction [Estradiol binds to ESR1 protein] (PMID 9118873)
- [Toxaphene co-treated with Chlordan] inhibits the reaction [Estradiol binds to ESR1 protein] (PMID 9168004)
- [Toxaphene co-treated with Dieldrin] inhibits the reaction [Estradiol binds to ESR1 protein] (PMID 9168004)
